4alpha-carboxy-5alpha-cholest-8-ene-3beta-ol + NADP(+) = 5alpha-cholest-8-en-3-one + CO2 + NADPH
Rhea reaction RHEA:46848

Left side:
- 4alpha-carboxy-5alpha-cholest-8-ene-3beta-ol [3β-hydroxy-5α-cholest-8-ene-4α-carboxylate]: CHEBI:87055; formula C28H45O3, charge -1; SMILES CC(C)CCC[C@@H](C)[C@H]1CC[C@H]2C3=C(CC[C@]12C)[C@@]1(C)CC[C@H](O)[C@@H](C(=O)[O-])[C@@H]1CC3
- NADP(+) [NADP(3−)]: CHEBI:58349; formula C21H25N7O17P3, charge -3; SMILES NC(=O)c1ccc[n+]([C@@H]2O[C@H](COP(=O)([O-])OP(=O)([O-])OC[C@H]3O[C@@H](n4cnc5c(N)ncnc54)[C@H](OP(=O)([O-])[O-])[C@@H]3O)[C@@H](O)[C@H]2O)c1
Right side:
- 5alpha-cholest-8-en-3-one [5α-cholest-8-en-3-one]: CHEBI:87056; formula C27H44O, charge 0; SMILES CC(C)CCC[C@@H](C)[C@H]1CC[C@H]2C3=C(CC[C@]12C)[C@@]1(C)CCC(=O)C[C@@H]1CC3
- CO2 [carbon dioxide]: CHEBI:16526; formula CO2, charge 0; SMILES O=C=O
- NADPH [NADPH(4−)]: CHEBI:57783; formula C21H26N7O17P3, charge -4; SMILES NC(=O)C1=CN([C@@H]2O[C@H](COP(=O)([O-])OP(=O)([O-])OC[C@H]3O[C@@H](n4cnc5c(N)ncnc54)[C@H](OP(=O)([O-])[O-])[C@@H]3O)[C@@H](O)[C@H]2O)C=CC1
Reaction SMILES (left to right): [H][C@@]12CC[C@]([H])([C@H](C)CCCC(C)C)[C@@]1(C)CC/C1=C\2CC[C@@]2([H])[C@H](C(=O)[O-])[C@@H](O)CC[C@]12C.NC(=O)C1=CC=C[N+]([C@@H]2O[C@H](COP(=O)([O-])OP(=O)([O-])OC[C@H]3O[C@@H](N4C=NC5=C4N=CN=C5N)[C@H](OP(=O)([O-])[O-])[C@@H]3O)[C@@H](O)[C@H]2O)=C1>>[H][C@@]12CC/C3=C(/CC[C@@]4(C)[C@@]3([H])CC[C@]4([H])[C@H](C)CCCC(C)C)[C@@]1(C)CCC(=O)C2.O=C=O.NC(=O)C1=CN([C@@H]2O[C@H](COP(=O)([O-])OP(=O)([O-])OC[C@H]3O[C@@H](N4C=NC5=C4N=CN=C5N)[C@H](OP(=O)([O-])[O-])[C@@H]3O)[C@@H](O)[C@H]2O)C=CC1
Status: approved, chemically balanced.
Cross-references: Reactome R-HSA-9945787.1

Enzymes curated in Swiss-Prot (4 proteins, 4 organisms):
- Mus musculus (Mouse): Nsdhl, Sterol-4-alpha-carboxylate 3-dehydrogenase, decarboxylating (Q9R1J0; physiological direction left-to-right; experimental; PMID:10369263, PMID:14567972)
- Bos taurus (Bovine): NSDHL, Sterol-4-alpha-carboxylate 3-dehydrogenase, decarboxylating (Q3ZBE9; physiological direction left-to-right; by similarity)
- Homo sapiens (Human): NSDHL, Sterol-4-alpha-carboxylate 3-dehydrogenase, decarboxylating (Q15738; physiological direction left-to-right; by similarity)
- Rattus norvegicus (Rat): Nsdhl, Sterol-4-alpha-carboxylate 3-dehydrogenase, decarboxylating (Q5PPL3; physiological direction left-to-right; by similarity)

Literature: PMID:10369263
